CDCA8
Type: protein
Organism: Homo sapiens
Identifier: Q53HL2
Protein name: Borealin

Curated causal relations that act on it:
AURKB (Aurora kinase B) up-regulates the activity of CDCA8 by phosphorylation at Ser275 (RLAQICSsIRTHK).
  Evidence (PMID 17483322; Homo sapiens): AURKB directly phosphorylated CDCA8 at Ser(154), Ser(219), Ser(275), and Thr(278) and seemed to stabilize CDCA8 protein in cancer cells. Phosphorylation and activation of cell division cycle associated 8 by aurora kinase B plays a significant role in human lung carcinogenesis.

TTK (Dual specificity protein kinase TTK) up-regulates CDCA8 by phosphorylation at Thr88 (QALEEAAtADLDITE), Thr230 (DSKEIFLtVPVGGGE), Thr94 (ATADLDItEINKLTA), Thr169 (KRSSRANtVTPAVGR).
  Evidence (PMID 18243099; Homo sapiens): Direct phosphorylation of the aurora b regulator borealin by mps1 enhances aurora b activity and is essential for chromosome alignment
  Evidence (PMID 19530738; Homo sapiens): First, we confirmed that wild-type borealin is phosphorylated at the previously described sites t88, t94, t169, and t230 when present in complex with survivin borealin might be a substrate for mps1. In the case of wild-type borealin, the fast exchange between the monomeric and dimeric forms may allow mps1 to phosphorylate the monomer. In turn, mps1 may regulate borealin function by unfolding the c-terminal domain and/or shifting the population to the monomeric form.
  Evidence (PMID 19530738; Homo sapiens): We found that substitutions at borealin t230, recently identified as an mps1 phosphorylation site, can modulate the dimerization state of borealin. Mutation of this single residue to alanine or valine impairs aurora b activity during mitosis and causes chromosome segregation defects